Reaction: 7,8-dihydroneopterin glycolaldehyde-lyase [6-(hydroxymethyl)-7,8-dihydropterin-forming]
KEGG reaction R03504

Equation
7,8-Dihydroneopterin <=> Glycolaldehyde + 6-(Hydroxymethyl)-7,8-dihydropterin

Compounds
Glycolaldehyde (C00266, C2H4O2)
6-(Hydroxymethyl)-7,8-dihydropterin (C01300, C7H9N5O2)
7,8-Dihydroneopterin (C04874, C9H13N5O4)

Substrate-product pairs
Glycolaldehyde / 7,8-Dihydroneopterin (RC00721)
6-(Hydroxymethyl)-7,8-dihydropterin / 7,8-Dihydroneopterin (RC00943)

Pathways
Folate biosynthesis (map00790)
Metabolic pathways (map01100)
Biosynthesis of cofactors (map01240)

Modules
Tetrahydrofolate biosynthesis, GTP => THF (M00126)
Tetrahydrofolate biosynthesis, mediated by ribA and trpF, GTP => THF (M00840)

Enzymes
dihydroneopterin aldolase (EC 4.1.2.25)

Orthologs
7,8-dihydroneopterin aldolase/epimerase/oxygenase (folB, K01633): Arabidopsis FOLB1, FOLB3, FOLB2; E. coli folB
dihydroneopterin aldolase (mptD, K09739)
dihydroneopterin aldolase / 2-amino-4-hydroxy-6-hydroxymethyldihydropteridine diphosphokinase / dihydropteroate synthase (FOL1, K13939): budding yeast FOL1
dihydroneopterin aldolase / 2-amino-4-hydroxy-6-hydroxymethyldihydropteridine diphosphokinase (sulD, K13940)

Cross-references
RHEA: 10543
